RPL34 (ribosomal protein L34)
Signalling relations curated in SPIKE. Organism: Homo sapiens.

Member of: Ribosomal proteins (family); 60S ribosomal complex (complex)
Interacts with: PELI2 (IP) [PMID 16713569]; CNBP (IP) [PMID 17353931]; PSTPIP1 (IP) [PMID 17353931]; EIF6 (IP) [PMID 17353931]; DDX56 (IP) [PMID 17353931]; MAGEB2 (IP) [PMID 17353931]